Complex: Rbx1-Cul1-Skp1-Fbxw8-Cul7-Rbx1 complex
Organism: Mus musculus
Source: CORUM 5.0

Subunits:
- Cul1
- Cul7
- Fbxw8
- Rbx1
- Skp1